Tetrahydrofolate interconversion in Nitrobacter winogradskyi (strain ATCC 25391 / DSM 10237 / CIP 104748 / NCIMB 11846 / Nb-255)

Class: One-carbon metabolism

Member: Bifunctional protein FolD, gene folD (Nwi_0480), UniProt Q3SVE4, EC 1.5.1.5, 3.5.4.9
  (6R)-5,10-methylene-5,6,7,8-tetrahydrofolate + NADP(+) = (6R)-5,10-methenyltetrahydrofolate + NADPH [RHEA:22812]
  (6R)-5,10-methenyltetrahydrofolate + H2O = (6R)-10-formyltetrahydrofolate + H(+) [RHEA:23700]
  Evidence for the pathway: by sequence model
Member: Serine hydroxymethyltransferase, gene glyA (Nwi_1727), UniProt Q3SRV3, EC 2.1.2.1
  (6R)-5,10-methylene-5,6,7,8-tetrahydrofolate + glycine + H2O = (6S)-5,6,7,8-tetrahydrofolate + L-serine [RHEA:15481]
  Cofactors: pyridoxal 5'-phosphate
  Location: Cytoplasm
  Evidence for the pathway: by sequence model
